bacitracin transport system ATP-binding protein
KEGG ortholog K19083
Symbol: braD, bceA

Pathways:
ABC transporters (map02010)
Two-component system (map02020)
